SEED subsystem: Polyprenyl Diphosphate Biosynthesis

Isoprenoids are natural compounds synthesized from isopentenyl diphosphate (IPP), which is a five-carbon compound, via allylic diphosphates with various carbon numbers (5 x n). Organisms have an appropriate set of prenyl diphosphate synthases that catalyze the condensation of IPP with allylic diphosphates to produce other allylic diphosphates with higher carbon numbers.
In this pathway multiple units of isopentenyl diphosphate (IPP) undergo a series of polymerizations to form a polyisoprenoid chain.
Additional isoprenoid units are added to a maximal length that is determined by the specific enzyme. Most organisms generate polyprenyl chains of predominantly one length. Once completed, the polyprenyl chain is incorporated into other molecules, such as quinones. The enzyme that attaches the polyprenyl chain to the quinone precursor molecule does not have a preference towards a particular length. Thus, the length of the polyprenyl chain in the mature quinone molecule is determined by the predominant polyprenyl diphosphate synthase enzyme of the organism.

Three genes for prenyl diphosphate synthases (prenyltransferases) exist in the chromosome of Escherichia coli: farnesyl pyrophosphate synthetase (Fpp synthetase, ispA; EC 2.5.1.10), octaprenyl pyrophosphate synthetase (Opp synthetase, ispB), and undecaprenyl pyrophosphate synthetase (Upp synthetase; EC 2.5.1.31). Fpp synthetase catalyzes the condensation of dimethylallyl pyrophosphate (DMAPP) and IPP to yield geranyl pyrophosphate (GPP), which the enzyme uses in a second condensation reaction with IPP to yield the ultimate product, farnesyl pyrophosphate (FPP). The other two prenyltransferases use FPP as the starting molecule in further rounds of sequential condensation with IPP. Opp synthetase (ispB) generates the long-chain polyprenyl pyrophosphate-like isoprenoid quinones (ubiquinone-8, menaquinone-8, and dimethylmenaquinone-8), which have an all-trans-octaprenyl side chain.
Upp synthetase generates undecaprenyl pyrophosphate (UPP, C55-PP), which contains a trans,cis-mixed isoprenoid chain. UPP is required as a lipid carrier of glycosyl transfer in the biosynthesis of a variety of cell wall polysaccharide components in bacteria.


================== Geranyl pyrophosphate synthases: =======================
Geranyl-diphosphate (GPP) is the universal precursor of several classes of compounds, including the monoterpenes, a diverse group of compounds crucial for numerous biological roles. In plants monoterpenes are involved in defence against herbivores and pathogens, allelopathic interactions and pollination. GPP is produced by Geranylgeranyl pyrophosphate synthetase (EC 2.5.1.29) which catalyze the condensation of isopentenyl diphosphate (isopentenyl pyrophosphate, IPP) with dimethylallyl-diphosphate (dimethylallyl pyrophosphate, DMAPP) following a head-to-tail mechanism.


========REFERENCES:=====================

1a. Apfel CM, Takács B, Fountoulakis M, Stieger M, Keck W. Use of genomics to identify bacterial undecaprenyl pyrophosphate synthetase: cloning, expression, and characterization of the essential uppS gene.J Bacteriol. 1999 Jan;181(2):483-92.PMID: 9882662

1. Okada K, Minehira M, Zhu X, Suzuki K, Nakagawa T, Matsuda H, Kawamukai M. The ispB gene encoding octaprenyl diphosphate synthase is essential for growth of Escherichia coli. J Bacteriol. 1997 May;179(9):3058-60. PMID: 9139929

2. Asai K, Fujisaki S, Nishimura Y, Nishino T, Okada K, Nakagawa T, Kawamukai M, Matsuda. The identification of Escherichia coli ispB (cel) gene encoding the octaprenyl diphosphate synthase. H.Biochem Biophys Res Commun. 1994 Jul 15;202(1):340-5.
PMID: 8037730
3. C. M. Apfel, B. Takács, M. Fountoulakis, M. Stieger, and W. Keck. Use of Genomics To Identify Bacterial Undecaprenyl Pyrophosphate Synthetase: Cloning, Expression, and Characterization of the Essential uppS Gene J. Bacteriol., January 15, 1999; 181(2): 483 - 492. PMID: 9882662




ScenarioInput CompoundsOutput CompoundsPaint on MapStatus in 240292.3



Terpenoid backbone biosynthesis (link to KEGG)Reactions not in Maps 
ReactionReactantsProductsIn ScenariosIn Organism

Literature:
The ispB gene encoding octaprenyl diphosphate synthase is essential for growth of Escherichia coli. Okada K Journal of bacteriology 1997 May, PMID 9139929
Isoprenyl diphosphate synthases. Wang KC Biochimica et biophysica acta 2000 Dec 15, PMID 11111076
Use of genomics to identify bacterial undecaprenyl pyrophosphate synthetase: cloning, expression, and characterization of the essential uppS gene. Apfel CM Journal of bacteriology 1999 Jan, PMID 9882662
The identification of Escherichia coli ispB (cel) gene encoding the octaprenyl diphosphate synthase. Asai K Biochemical and biophysical research communications 1994 Jul 15, PMID 8037730